BNIPL (Homo sapiens): relations recorded in Comparative Toxicogenomics Database
This database curates links between chemicals and genes. Its gene-to-gene pairs are inferred by rule, often only because both genes are linked to the same chemical, so the cited papers may not show a direct effect.

BNIPL has its expression controlled by NOG [PMID 27188386].
BNIPL is affected by 17beta-estradiol [PMID 31614463]; Arsenic [PMID 32525701]; CGP 52608 [PMID 28238834]; Delta(9)-tetrahydrocannabinol [PMID 29691375]; aflatoxin B1 [PMID 27153756]; aristolochic acid A [PMID 33212167]; benzo[a]pyrene [PMID 27901495, 32234424]; dorsomorphin [PMID 27188386]; mercury dibromide [PMID 27188386]; panobinostat [PMID 26272509, 27188386]; phenylmercury acetate [PMID 27188386]; trichostatin A [PMID 24935251, 26272509, 27188386]; valproic acid [PMID 23179753, 23527032, 24383497, 25979313, 26272509, 27188386 and 1 more].
BNIPL is in a complex with RORA.